Curated chemical-gene interactions, Comparative Toxicogenomics Database (part 20 of 28)
Organism: Homo sapiens

- [the compound Chloride results in increased abundance of the compound] which results in increased expression of SLC25A10 mRNA (PMID 35301059)
- [the compound Chloride results in increased abundance of the compound] which results in increased expression of SLC25A11 mRNA (PMID 35301059)
- [the compound Chloride results in increased abundance of the compound] which results in increased expression of SLC25A17 mRNA (PMID 35301059)
- [the compound Chloride results in increased abundance of the compound] which results in increased expression of SLC25A20 mRNA (PMID 35301059)
- [the compound Chloride results in increased abundance of the compound] which results in increased expression of SLC25A24 mRNA (PMID 35301059)
- [the compound Chloride results in increased abundance of the compound] which results in increased expression of SLC25A3 mRNA (PMID 35301059)
- [the compound Chloride results in increased abundance of the compound] which results in decreased expression of SLC25A35 mRNA (PMID 35301059)
- [the compound Chloride results in increased abundance of the compound] which results in increased expression of SLC25A36 mRNA (PMID 35301059)
- [the compound Chloride results in increased abundance of the compound] which results in decreased expression of SLC25A41 mRNA (PMID 35301059)
- [the compound Chloride results in increased abundance of the compound] which results in decreased expression of SLC25A44 mRNA (PMID 35301059)
- [the compound Chloride results in increased abundance of the compound] which results in increased expression of SLC25A52 mRNA (PMID 35301059)
- [the compound Chloride results in increased abundance of the compound] which results in increased expression of SLC26A2 mRNA (PMID 35301059)
- [the compound Chloride results in increased abundance of the compound] which results in decreased expression of SLC26A4 mRNA (PMID 35301059)
- [the compound Chloride results in increased abundance of the compound] which results in increased expression of SLC26A8 mRNA (PMID 35301059)
- [the compound Chloride results in increased abundance of the compound] which results in decreased expression of SLC29A3 mRNA (PMID 35301059)
- 3-methyladenine inhibits the reaction [[the compound Chloride results in increased abundance of the compound] which results in increased expression of SLC2A1 protein] (PMID 34481905, 36336208)
- [the compound Chloride results in increased abundance of the compound] which results in increased expression of SLC2A1 protein (PMID 34481905, 36336208)
- Carbonyl Cyanide m-Chlorophenyl Hydrazone inhibits the reaction [[the compound Chloride results in increased abundance of the compound] which results in increased expression of SLC2A1 protein] (PMID 34481905)
- Sirolimus inhibits the reaction [[the compound Chloride results in increased abundance of the compound] which results in increased expression of SLC2A1 protein] (PMID 36336208)
- [the compound Chloride results in increased abundance of the compound] which results in increased expression of SLC2A10 mRNA (PMID 35301059)
- [the compound Chloride results in increased abundance of the compound] which results in increased expression of SLC2A12 mRNA (PMID 35301059)
- afimoxifene inhibits the reaction [the compound results in increased expression of SLC2A2 mRNA] (PMID 39507056)
- [[the compound Chloride results in increased abundance of the compound] which co-treated with Palmitic Acid] results in increased expression of SLC2A2 mRNA (PMID 39296152)
- [the compound Chloride results in increased abundance of the compound] which results in decreased expression of SLC2A4 mRNA (PMID 35301059)
- [the compound Chloride results in increased abundance of the compound] which results in increased expression of SLC2A9 mRNA (PMID 35301059)
- 2-bromopalmitate inhibits the reaction [[the compound Chloride results in increased abundance of the compound] which results in increased palmitoylation of SLC30A1 protein] (PMID 38195004)
- [the compound Chloride results in increased abundance of the compound] which results in increased expression of SLC30A1 mRNA (PMID 29741670, 31738976, 35301059)
- [the compound Chloride results in increased abundance of the compound] which results in increased palmitoylation of SLC30A1 protein (PMID 38195004)
- the compound results in increased expression of and affects the localization of SLC30A1 protein (PMID 19900532)
- [the compound Chloride results in increased abundance of the compound] which results in increased expression of SLC30A2 mRNA (PMID 29741670, 31738976)
- [the compound Chloride results in increased abundance of the compound] which results in increased expression of SLC30A8 mRNA (PMID 35301059)
- [the compound Chloride results in increased abundance of the compound] which results in decreased expression of SLC31A1 mRNA (PMID 35301059)
- [the compound Chloride results in increased abundance of the compound] which results in decreased expression of SLC35A4 mRNA (PMID 35301059)
- [the compound Chloride results in increased abundance of the compound] which results in increased expression of SLC35A5 mRNA (PMID 35301059)
- [the compound Chloride results in increased abundance of the compound] which results in decreased expression of SLC35B2 mRNA (PMID 35301059)
- [the compound Chloride results in increased abundance of the compound] which results in increased expression of SLC35D1 mRNA (PMID 35301059)
- [the compound Chloride results in increased abundance of the compound] which results in decreased expression of SLC35D3 mRNA (PMID 31738976)
- [the compound Chloride results in increased abundance of the compound] which results in increased expression of SLC35E2B mRNA (PMID 35301059)
- [the compound Chloride results in increased abundance of the compound] which results in increased expression of SLC35F5 mRNA (PMID 35301059)
- 2-bromopalmitate inhibits the reaction [[the compound Chloride results in increased abundance of the compound] which results in increased palmitoylation of SLC35F6 protein] (PMID 38195004)
- [the compound Chloride results in increased abundance of the compound] which results in increased palmitoylation of SLC35F6 protein (PMID 38195004)
- [the compound Chloride results in increased abundance of the compound] which results in decreased expression of SLC35G5 mRNA (PMID 35301059)
- [the compound Chloride results in increased abundance of the compound] which results in decreased expression of SLC37A2 mRNA (PMID 35301059)
- [the compound Chloride results in increased abundance of the compound] which results in increased expression of SLC37A4 mRNA (PMID 35301059)
- [the compound Chloride results in increased abundance of the compound] which results in decreased expression of SLC39A10 mRNA (PMID 31738976)
- 2-bromopalmitate inhibits the reaction [[the compound Chloride results in increased abundance of the compound] which results in increased palmitoylation of SLC39A14 protein] (PMID 38195004)
- [the compound Chloride results in increased abundance of the compound] which results in increased expression of SLC39A14 mRNA (PMID 35301059)
- [the compound Chloride results in increased abundance of the compound] which results in increased palmitoylation of SLC39A14 protein (PMID 38195004)
- SLC39A14 protein affects the transport of the compound (PMID 33146651)
- SLC39A14 protein affects the uptake of the compound (PMID 28904291)
- [the compound Chloride results in increased abundance of the compound] which results in increased expression of SLC39A7 mRNA (PMID 35301059)
- [the compound Chloride results in increased abundance of the compound] which results in increased expression of SLC39A8 mRNA (PMID 35301059)
- SLC39A8 mutant form inhibits the reaction [TNF protein results in increased uptake of the compound] (PMID 22345571)
- SLC39A8 protein polymorphism affects the uptake of the compound (PMID 26102734)
- SLC39A8 protein results in increased susceptibility to [the compound Chloride results in increased abundance of the compound] (PMID 34822840)
- SLC39A8 protein results in increased uptake of [the compound Chloride results in increased abundance of the compound] (PMID 34822840)
- [the compound Chloride results in increased abundance of the compound] which results in increased expression of SLC3A2 mRNA (PMID 35301059)
- [the compound Chloride results in increased abundance of the compound] which results in decreased expression of SLC40A1 mRNA (PMID 32645461)
- [the compound Chloride results in increased abundance of the compound] which results in decreased expression of SLC40A1 protein (PMID 32645461)
- [the compound Chloride results in increased abundance of the compound] which results in decreased expression of SLC43A3 mRNA (PMID 35301059)
- 2-bromopalmitate inhibits the reaction [[the compound Chloride results in increased abundance of the compound] which results in increased palmitoylation of SLC44A1 protein] (PMID 38195004)
- [the compound Chloride results in increased abundance of the compound] which results in increased palmitoylation of SLC44A1 protein (PMID 38195004)
- 2-bromopalmitate inhibits the reaction [[the compound Chloride results in increased abundance of the compound] which results in increased palmitoylation of SLC44A2 protein] (PMID 38195004)
- [the compound Chloride results in increased abundance of the compound] which results in increased palmitoylation of SLC44A2 protein (PMID 38195004)
- [the compound Chloride results in increased abundance of the compound] which results in decreased expression of SLC46A1 mRNA (PMID 32645461)
- the compound inhibits the reaction [SLC47A1 protein results in increased uptake of Metformin] (PMID 27871888)
- Cimetidine inhibits the reaction [SLC47A1 protein results in increased uptake of the compound] (PMID 27871888)
- SLC47A1 protein results in increased susceptibility to the compound (PMID 27871888)
- SLC47A1 protein results in increased uptake of the compound (PMID 27871888)
- the compound inhibits the reaction [SLC47A2 protein results in increased uptake of Metformin] (PMID 27871888)
- Cimetidine inhibits the reaction [SLC47A2 protein results in increased uptake of the compound] (PMID 27871888)
- SLC47A2 protein results in increased susceptibility to the compound (PMID 27871888)
- SLC47A2 protein results in increased uptake of the compound (PMID 27871888)
- [the compound Chloride results in increased abundance of the compound] which results in decreased expression of SLC48A1 mRNA (PMID 35301059)
- [the compound Chloride results in increased abundance of the compound] which results in increased expression of SLC50A1 mRNA (PMID 35301059)
- [the compound Chloride results in increased abundance of the compound] which results in increased expression of SLC52A2 mRNA (PMID 35301059)
- the compound inhibits the reaction [[SP1 protein binds to Zinc] which binds to SLC5A1 promoter] (PMID 20073493)
- Zinc inhibits the reaction [the compound inhibits the reaction [[SP1 protein binds to Zinc] which binds to SLC5A1 promoter]] (PMID 20073493)
- [the compound Chloride results in increased abundance of the compound] which results in decreased expression of SLC5A12 mRNA (PMID 35301059)
- [the compound Chloride results in increased abundance of the compound] which results in increased expression of SLC5A3 mRNA (PMID 35301059)
- [the compound Chloride results in increased abundance of the compound] which results in increased expression of SLC66A1LP mRNA (PMID 35301059)
- [the compound Chloride results in increased abundance of the compound] which results in increased expression of SLC66A3 mRNA (PMID 35301059)
- [the compound Chloride results in increased abundance of the compound] which results in increased expression of SLC6A14 mRNA (PMID 29741670)
- [the compound Chloride results in increased abundance of the compound] which results in decreased expression of SLC6A20 mRNA (PMID 35301059)
- [the compound Chloride results in increased abundance of the compound] which results in increased expression of SLC6A6 mRNA (PMID 29741670)
- [the compound Chloride results in increased abundance of the compound] which results in decreased expression of SLC6A8 mRNA (PMID 35301059)
- 2-bromopalmitate inhibits the reaction [[the compound Chloride results in increased abundance of the compound] which results in increased palmitoylation of SLC7A1 protein] (PMID 38195004)
- [the compound Chloride results in increased abundance of the compound] which results in increased palmitoylation of SLC7A1 protein (PMID 38195004)
- [the compound Chloride results in increased abundance of the compound] which results in increased expression of SLC7A11 mRNA (PMID 29741670, 35301059)
- [the compound Chloride results in increased abundance of the compound] which results in decreased expression of SLC7A8 mRNA (PMID 35301059)
- 2-bromopalmitate inhibits the reaction [[the compound Chloride results in increased abundance of the compound] which results in increased palmitoylation of SLC8A1 protein] (PMID 38195004)
- [the compound Chloride results in increased abundance of the compound] which results in increased palmitoylation of SLC8A1 protein (PMID 38195004)
- [the compound Chloride results in increased abundance of the compound] which results in decreased expression of SLC9A1 mRNA (PMID 35301059)
- 2-bromopalmitate inhibits the reaction [[the compound Chloride results in increased abundance of the compound] which results in increased palmitoylation of SLC9A7 protein] (PMID 38195004)
- [the compound Chloride results in increased abundance of the compound] which results in increased palmitoylation of SLC9A7 protein (PMID 38195004)
- [the compound Chloride results in increased abundance of the compound] which results in decreased expression of SLC9A8 mRNA (PMID 35301059)
- [the compound Chloride results in increased abundance of the compound] which results in decreased expression of SLCO4C1 mRNA (PMID 35301059)
- [the compound Chloride results in increased abundance of the compound] which results in decreased expression of SLIT3 mRNA (PMID 35301059)
- [the compound Chloride results in increased abundance of the compound] which results in increased expression of SLITRK2 mRNA (PMID 35301059)
- [the compound Chloride results in increased abundance of the compound] which results in decreased expression of SLN mRNA (PMID 35301059)
- [the compound Chloride results in increased abundance of the compound] which results in increased phosphorylation of SMAD2 protein (PMID 30804470)
- 2-(5-benzo(1,3)dioxol-5-yl-2-tert-butyl-3H-imidazol-4-yl)-6-methylpyridine hydrochloride inhibits the reaction [[the compound Chloride results in increased abundance of the compound] which results in increased phosphorylation of SMAD3 protein] (PMID 30804470)
- 4-(5-benzo(1,3)dioxol-5-yl-4-pyridin-2-yl-1H-imidazol-2-yl)benzamide inhibits the reaction [[the compound Chloride results in increased abundance of the compound] which results in increased phosphorylation of SMAD3 protein] (PMID 30804470)
- [Acetylcysteine co-treated with the compound] results in decreased expression of SMAD3 mRNA (PMID 29408318)
- Acetylcysteine inhibits the reaction [[the compound Chloride results in increased abundance of the compound] which results in increased phosphorylation of SMAD3 protein] (PMID 34687772)
- [the compound Chloride results in increased abundance of the compound] which results in decreased expression of SMAD3 mRNA (PMID 35301059)
- [the compound Chloride results in increased abundance of the compound] which results in increased phosphorylation of SMAD3 protein (PMID 30804470, 34687772)
- [the compound Chloride results in increased abundance of the compound] which results in decreased expression of SMAD4 protein (PMID 36453845)
- [the compound Chloride results in increased abundance of the compound] which results in decreased expression of SMAD5 mRNA (PMID 35301059)
- [the compound Chloride results in increased abundance of the compound] which results in decreased expression of SMC6 mRNA (PMID 35301059)
- [the compound Chloride results in increased abundance of the compound] which results in increased expression of SMG1 mRNA (PMID 35301059)
- [the compound Chloride results in increased abundance of the compound] which results in increased expression of SMG8 mRNA (PMID 35301059)
- [the compound Chloride results in increased abundance of the compound] which results in decreased expression of SMIM18 mRNA (PMID 35301059)
- [the compound Chloride results in increased abundance of the compound] which results in decreased expression of SMIM2 mRNA (PMID 35301059)
- [the compound Chloride results in increased abundance of the compound] which results in increased expression of SMO mRNA (PMID 35301059)
- [the compound Chloride results in increased abundance of the compound] which results in decreased expression of SMPDL3A mRNA (PMID 35301059)
- [the compound Chloride results in increased abundance of the compound] which results in increased expression of SMUG1 mRNA (PMID 35301059)
- [the compound Chloride results in increased abundance of the compound] which results in increased expression of SMYD5 mRNA (PMID 35301059)
- Acetylcysteine inhibits the reaction [[the compound Chloride results in increased abundance of the compound] which results in increased expression of SNAI1 protein] (PMID 34687772)
- [the compound Chloride results in increased abundance of the compound] which results in increased expression of SNAI1 mRNA (PMID 36671501)
- [the compound Chloride results in increased abundance of the compound] which results in increased expression of SNAI1 protein (PMID 34687772)
- TGIF1 protein affects the reaction [the compound results in increased expression of SNAI1 protein] (PMID 31437537)
- [the compound Chloride results in increased abundance of the compound] which results in decreased expression of SNAI2 mRNA (PMID 35301059)
- [the compound Chloride results in increased abundance of the compound] which results in decreased expression of SNAP29 mRNA (PMID 35301059)
- [the compound Chloride results in increased abundance of the compound] which results in decreased expression of SNAPC4 mRNA (PMID 35301059)
- 2-bromopalmitate inhibits the reaction [[the compound Chloride results in increased abundance of the compound] which results in increased palmitoylation of SNCA protein] (PMID 38195004)
- [the compound Chloride results in increased abundance of the compound] which results in increased palmitoylation of SNCA protein (PMID 38195004)
- 2-bromopalmitate inhibits the reaction [[the compound Chloride results in increased abundance of the compound] which results in increased palmitoylation of SNRNP70 protein] (PMID 38195004)
- [the compound Chloride results in increased abundance of the compound] which results in increased palmitoylation of SNRNP70 protein (PMID 38195004)
- [the compound Chloride results in increased abundance of the compound] which results in decreased expression of SNRPA protein (PMID 33040242)
- [the compound Chloride results in increased abundance of the compound] which results in decreased expression of SNRPB2 mRNA (PMID 35301059)
- [the compound Chloride results in increased abundance of the compound] which results in increased expression of SNRPE mRNA (PMID 35301059)
- [the compound Chloride results in increased abundance of the compound] which results in increased expression of SNRPF mRNA (PMID 35301059)
- [the compound Chloride results in increased abundance of the compound] which results in decreased expression of SNTG1 mRNA (PMID 35301059)
- [the compound Chloride results in increased abundance of the compound] which results in increased expression of SNTG2 mRNA (PMID 31738976)
- [the compound Chloride results in increased abundance of the compound] which results in increased expression of SNX13 mRNA (PMID 35301059)
- [the compound Chloride results in increased abundance of the compound] which results in decreased expression of SNX2 mRNA (PMID 35301059)
- [the compound Chloride results in increased abundance of the compound] which results in increased expression of SNX29P2 mRNA (PMID 35301059)
- [the compound Chloride results in increased abundance of the compound] which results in increased expression of SNX30 mRNA (PMID 35301059)
- [the compound Chloride results in increased abundance of the compound] which results in decreased expression of SNX31 mRNA (PMID 35301059)
- [the compound Chloride results in increased abundance of the compound] which results in increased expression of SOAT1 mRNA (PMID 35301059)
- [the compound Chloride results in increased abundance of the compound] which results in increased expression of SOCS6 mRNA (PMID 35301059)
- [the compound Chloride results in increased abundance of the compound] which results in decreased expression of SOCS7 mRNA (PMID 35301059)
- the compound binds to and affects the folding of and results in decreased activity of SOD1 protein (PMID 16440303)
- [the compound Chloride results in increased abundance of the compound] which results in decreased activity of SOD1 protein (PMID 33774064, 35413622)
- [the compound Chloride results in increased abundance of the compound] which results in increased expression of SOD1 mRNA (PMID 37325564)
- [the compound Chloride results in increased abundance of the compound] which results in increased expression of SOD1 protein (PMID 33040242)
- the compound inhibits the reaction [Zinc binds to SOD1 protein] (PMID 16440303)
- the compound results in decreased activity of and results in decreased abundance of SOD1 protein (PMID 27687512)
- [cadmium sulfate results in increased abundance of the compound] which results in decreased expression of SOD1 protein (PMID 39725363)
- [Copper co-treated with the compound co-treated with Zinc] results in decreased activity of SOD1 protein (PMID 33774064)
- [[Copper Sulfate results in increased abundance of Copper] co-treated with [the compound Chloride results in increased abundance of the compound]] results in decreased activity of SOD1 protein (PMID 33774064)
- entacapone inhibits the reaction [[cadmium sulfate results in increased abundance of the compound] which results in decreased expression of SOD1 protein] (PMID 39725363)
- [the compound Chloride results in increased abundance of the compound] which results in decreased activity of SOD2 protein (PMID 35413622)
- [the compound Chloride results in increased abundance of the compound] which results in increased expression of SOD2 mRNA (PMID 35301059)
- [the compound Chloride results in increased abundance of the compound] which results in decreased expression of SOD3 mRNA (PMID 35301059)
- [the compound Chloride results in increased abundance of the compound] which results in decreased expression of SORBS2 mRNA (PMID 35301059)
- Selenium inhibits the reaction [the compound results in increased expression of SORBS2 mRNA] (PMID 34773240)
- [the compound Chloride results in increased abundance of the compound] which results in decreased expression of SORCS1 mRNA (PMID 35301059)
- [the compound Chloride results in increased abundance of the compound] which results in decreased expression of SOX9 mRNA (PMID 35301059)
- [the compound Chloride results in increased abundance of the compound] which results in decreased expression of SP1 mRNA (PMID 35384129)
- [the compound Chloride results in increased abundance of the compound] which results in decreased expression of SP1 protein (PMID 35384129)
- the compound inhibits the reaction [SP1 protein binds to Zinc] (PMID 20073493)
- the compound results in decreased activity of [SP1 protein binds to Zinc] (PMID 20073493)
- the compound results in decreased expression of and results in decreased activity of SP1 protein (PMID 18556457)
- [Sodium Selenite results in increased abundance of Selenium] inhibits the reaction [[the compound Chloride results in increased abundance of the compound] which results in decreased expression of SP1 mRNA] (PMID 35384129)
- [Sodium Selenite results in increased abundance of Selenium] inhibits the reaction [[the compound Chloride results in increased abundance of the compound] which results in decreased expression of SP1 protein] (PMID 35384129)
- SP1 protein binds to the compound (PMID 20073493)
- [the compound Chloride results in increased abundance of the compound] which results in decreased expression of SP110 mRNA (PMID 35301059)
- [the compound Chloride results in increased abundance of the compound] which results in decreased expression of SP2 mRNA (PMID 35301059)
- [the compound Chloride results in increased abundance of the compound] which results in increased expression of SP3 mRNA (PMID 35301059)
- [the compound Chloride results in increased abundance of the compound] which results in decreased expression of SP7 protein (PMID 36453845)
- [the compound Chloride results in increased abundance of the compound] which results in decreased expression of SPAG6 mRNA (PMID 35301059)
- [the compound Chloride results in increased abundance of the compound] which results in decreased expression of SPARC mRNA (PMID 29741670)
- [the compound Chloride results in increased abundance of the compound] which results in increased expression of SPATA31A5 mRNA (PMID 35301059)
- [the compound Chloride results in increased abundance of the compound] which results in increased expression of SPATA33 mRNA (PMID 35301059)
- [the compound Chloride results in increased abundance of the compound] which results in decreased expression of SPATA46 mRNA (PMID 35301059)
- [the compound Chloride results in increased abundance of the compound] which results in decreased expression of SPATS1 mRNA (PMID 35301059)
- [the compound Chloride results in increased abundance of the compound] which results in decreased expression of SPATS2L mRNA (PMID 35301059)
- [the compound Chloride results in increased abundance of the compound] which results in decreased expression of SPDL1 mRNA (PMID 35301059)
- [the compound Chloride results in increased abundance of the compound] which results in decreased expression of SPDYA mRNA (PMID 35301059)
- [the compound Chloride results in increased abundance of the compound] which results in decreased expression of SPDYE16 mRNA (PMID 35301059)
- [the compound Chloride results in increased abundance of the compound] which results in increased expression of SPEF2 mRNA (PMID 35301059)
- [the compound Chloride results in increased abundance of the compound] which results in increased expression of SPIN2A mRNA (PMID 35301059)
- [the compound Chloride results in increased abundance of the compound] which results in decreased expression of SPINT4 mRNA (PMID 35301059)
- [the compound Chloride results in increased abundance of the compound] which results in decreased expression of SPMAP2L mRNA (PMID 35301059)
- [the compound Chloride results in increased abundance of the compound] which results in decreased expression of SPMIP3 mRNA (PMID 35301059)
- [the compound Chloride results in increased abundance of the compound] which results in decreased expression of SPMIP4 mRNA (PMID 35301059)
- [the compound Chloride results in increased abundance of the compound] which results in increased expression of SPP1 mRNA (PMID 29741670)
- the compound inhibits the reaction [Fulvestrant results in increased expression of SPP1 mRNA] (PMID 31646340)
- [the compound Chloride results in increased abundance of the compound] which results in increased expression of SPRED1 mRNA (PMID 35301059)
- [the compound Chloride results in increased abundance of the compound] which results in decreased expression of SPRED2 mRNA (PMID 35301059)
- [the compound Chloride results in increased abundance of the compound] which results in increased expression of SPRR1A mRNA (PMID 35301059)
- [the compound Chloride results in increased abundance of the compound] which results in increased expression of SPRYD3 mRNA (PMID 35301059)
- 2-bromopalmitate inhibits the reaction [[the compound Chloride results in increased abundance of the compound] which results in increased palmitoylation of SPRYD7 protein] (PMID 38195004)
- [the compound Chloride results in increased abundance of the compound] which results in increased palmitoylation of SPRYD7 protein (PMID 38195004)
- [the compound Chloride results in increased abundance of the compound] which results in decreased expression of SPTLC3 mRNA (PMID 35301059)
- [the compound Chloride results in increased abundance of the compound] which results in increased expression of SPTSSA mRNA (PMID 35301059)
- 3-methyladenine inhibits the reaction [[the compound Chloride results in increased abundance of the compound] which results in decreased expression of SQSTM1 protein] (PMID 34481905, 36336208)
- [the compound Chloride results in increased abundance of the compound] promotes the reaction [Glycine results in decreased expression of SQSTM1 protein] (PMID 39427783)
- [the compound Chloride results in increased abundance of the compound] which results in decreased expression of SQSTM1 protein (PMID 31319114, 34481905, 36336208)
- Carbonyl Cyanide m-Chlorophenyl Hydrazone inhibits the reaction [[the compound Chloride results in increased abundance of the compound] which results in decreased expression of SQSTM1 protein] (PMID 34481905)
- Glycine promotes the reaction [[the compound Chloride results in increased abundance of the compound] which results in decreased expression of SQSTM1 protein] (PMID 39427783)
- [the compound Chloride results in increased abundance of the compound] which results in increased expression of SRBD1 mRNA (PMID 35301059)
- 4-(6-bromo-1,3-benzodioxol-5-yl)-3a,4,5,9b-3H-cyclopenta(c)quinoline inhibits the reaction [[the compound Chloride results in increased abundance of the compound] which results in increased phosphorylation of SRC protein] (PMID 31468104)

Compound: Cadmium (MeSH D002104)
